One subsystem of OptFlux repository model iCyj826, a genome-scale metabolic model of an organism that the file does not name: 1 reaction and 1 gene.
The model file names no subsystems; reactions are grouped by the subsystem or pathway that their identifiers have in BiGG, VMH, KEGG or MetaCyc, so a group may be only a fragment of its pathway.

1. Farnesyl diphosphate:Isopentenyl diphosphate farnesyl transferase, EC 2.5.1.31
   Isopentenyldiphosphate + Farnesyldiphosphate => PPi + trans,trans,cis-Geranylgeranyl diphosphate  (cytosol)
   Genes: Cyan7822_1151

Subsystem: rubber biosynthesis